One subsystem of Salb-GEM, a genome-scale metabolic model of Streptomyces albus J1074: 19 reactions and 23 genes.
The model file names no subsystems; reactions are grouped by the subsystem or pathway that their identifiers have in BiGG, VMH, KEGG or MetaCyc, so a group may be only a fragment of its pathway.

1. Alanyl-tRNA synthetase, EC 6.1.1.7
   L-Alanine + ATP + tRNA(Ala) => L-Alanyl-tRNA(Ala) + AMP + Diphosphate  (cytoplasm)
   Genes: XNR_3219 or XNR_5351
   Note: Included by getModelFromHomology

2. Arginyl-tRNA synthetase, EC 6.1.1.19
   L-Arginine + ATP + tRNA(Arg) => AMP + L-Arginyl-tRNA(Arg) + Diphosphate  (cytoplasm)
   Genes: XNR_1481 or XNR_3539
   Note: Included by getModelFromHomology

3. Aspartyl-tRNA synthetase, EC 6.1.1.12
   L-Aspartate + ATP + tRNA(Asp) => AMP + L-Aspartyl-tRNA(Asp) + Diphosphate  (cytoplasm)
   Genes: XNR_3089
   Note: Included by getModelFromHomology

4. Cysteinyl-tRNA synthetase, EC 6.1.1.16
   ATP + L-Cysteine + tRNA(Cys) => AMP + L-Cysteinyl-tRNA(Cys) + Diphosphate  (cytoplasm)
   Genes: XNR_2559
   Note: Included by getModelFromHomology

5. Glutaminyl-tRNA synthetase, EC 6.1.1.18
   ATP + L-Glutamine + tRNA(Gln) => AMP + L-Glutaminyl-tRNA(Gln) + Diphosphate  (cytoplasm)
   Genes: XNR_1265
   Note: Included by getModelFromHomology

6. Glycyl-tRNA synthetase, EC 6.1.1.14
   ATP + Glycine + tRNA(Gly) => AMP + Glycyl-tRNA(Gly) + Diphosphate  (cytoplasm)
   Genes: XNR_4419
   Note: Included by getModelFromHomology

7. Histidyl-tRNA synthetase, EC 6.1.1.21
   ATP + L-Histidine + tRNA(His) => AMP + L-Histidyl-tRNA(His) + Diphosphate  (cytoplasm)
   Genes: XNR_5345
   Note: Included by getModelFromHomology

8. Isoleucyl-tRNA synthetase, EC 6.1.1.5
   ATP + L-Isoleucine + tRNA(Ile) => AMP + L-Isoleucyl-tRNA(Ile) + Diphosphate  (cytoplasm)
   Genes: XNR_4803
   Note: Included by getModelFromHomology

9. Leucyl-tRNA synthetase, EC 6.1.1.4
   ATP + L-Leucine + tRNA(Leu) => AMP + L-Leucyl-tRNA(Leu) + Diphosphate  (cytoplasm)
   Genes: XNR_4367
   Note: Included by getModelFromHomology

10. Lysyl-tRNA synthetase, EC 6.1.1.6
   ATP + L-Lysine + tRNA(Lys) => AMP + L-Lysine-tRNA (Lys) + Diphosphate  (cytoplasm)
   Genes: XNR_3540
   Note: Included by getModelFromHomology

11. Methionyl-tRNA synthetase, EC 6.1.1.10
   ATP + L-Methionine + tRNA(Met) => AMP + L-Methionyl-tRNA (Met) + Diphosphate  (cytoplasm)
   Genes: XNR_3111
   Note: Included by getModelFromHomology

12. Methionyl-tRNA formyltransferase, EC 2.1.2.9
   10-Formyltetrahydrofolate + L-Methionyl-tRNA (Met) => N-Formylmethionyl-tRNA + H+ + 5,6,7,8-Tetrahydrofolate  (cytoplasm)
   Genes: XNR_5382
   Note: Included by getModelFromHomology

13. Phenylalanyl-tRNA synthetase, EC 6.1.1.20
   ATP + L-Phenylalanine + tRNA(Phe) => AMP + L-Phenylalanyl-tRNA(Phe) + Diphosphate  (cytoplasm)
   Genes: XNR_5236 and XNR_5235
   Note: Included by getModelFromHomology

14. Prolyl-tRNA synthetase, EC 6.1.1.15
   ATP + L-Proline + tRNA(Pro) => AMP + Diphosphate + L-Prolyl-tRNA(Pro)  (cytoplasm)
   Genes: XNR_1153
   Note: Included by getModelFromHomology

15. Seryl-tRNA synthetase, EC 6.1.1.11
   ATP + L-Serine + tRNA(Ser) => AMP + Diphosphate + L-Seryl-tRNA(Ser)  (cytoplasm)
   Genes: XNR_2922
   Note: Included by getModelFromHomology

16. Threonyl-tRNA synthetase, EC 6.1.1.3
   ATP + L-Threonine + tRNA(Thr) => AMP + Diphosphate + L-Threonyl-tRNA(Thr)  (cytoplasm)
   Genes: XNR_5322
   Note: Included by getModelFromHomology

17. Tryptophanyl-tRNA synthetase, EC 6.1.1.2
   ATP + tRNA(Trp) + L-Tryptophan => AMP + Diphosphate + L-Tryptophanyl-tRNA(Trp)  (cytoplasm)
   Genes: XNR_3513 or XNR_3910
   Note: Included by getModelFromHomology

18. tyrosyl-tRNA synthetase, EC 6.1.1.1
   ATP + tRNA(Tyr) + L-Tyrosine => AMP + Diphosphate + L-Tyrosyl-tRNA(Tyr)  (cytoplasm)
   Genes: XNR_5006
   Note: Included by getModelFromHomology

19. Valyl-tRNA synthetase, EC 6.1.1.9
   ATP + tRNA(Val) + L-Valine => AMP + Diphosphate + L-Valyl-tRNA(Val)  (cytoplasm)
   Genes: XNR_4330
   Note: Included by getModelFromHomology

Subsystem: tRNA charging